Nanoscale Sub-Compartmentalization of the Dendritic Spine Compartment
Nanoscale Sub-Compartmentalization of the Dendritic Spine Compartment. Ana Sofía Vallés, et al. Biomolecules. 2021 Nov;11(11):1697. PMC8615865, F3

Schematic diagram of a vomposite synapse summarizing the pre- and postsynaptic components participating in synaptic signaling dissected in this review. Glutamatergic (Glu) and cholinergic (α7 nAChR) activation promotes Ca2+ entry into the dendritic spine, inducing endocannabinoid (eCB) synthesis through hydrolysis of lipid precursors from the cell membrane. Cannabinoid receptor (CBR) activation in dendritic spines inhibits Rac1/WAVE/Arp 2/3 and limits the conversion of G actin to F-actin, whereas α7 nAChR promotes formation and maturation of dendritic spines through F-actin stability by activating the Rac1/WAVE/Arp2/3 signaling pathway. Phospholipase C (PLC) converts PIP2 into diacylglycerol (DAG) and in turn DAG lipase (DAGL) generates the eCB 2-AG. In parallel, phospholipase D (PLD) converts N-arachidonoyl phosphatidylethanolamine into the eCB AN. 2-AG and AN are liberated into the synaptic cleft and activate CBRs in the presynaptic compartment. Upon activation, CBRs stimulate Gi-protein and inhibit AC activity, membrane hyperpolarization ensues after the modulation of K+ and Ca2+ channels that inhibit neurotransmitter release from the presynaptic compartment. Finally, the mitogen-activated protein kinase (MAPK) pathway is stimulated. AC: adenyl cyclase; cAMP: cyclic AMP; ACh; acetylcholine; 2-AG, 2-arachidonyl glycerol.

Possible Homo sapiens genes, matched automatically to the figure's text: AN, CAT, RAC1
